Compound: Toxicarol
KEGG compound C10537
Also called: alpha-Toxicarol

## Properties
Formula: C23H22O7
Exact mass: 410.1366
Mol weight: 410.4166

## Classification
Lipids > PK  Polyketides > PK12 Flavonoids > PK1206 Rotenoid flavonoids
Phytochemical compounds > Flavonoids > Isoflavonoids > Rotenones

## Cross-references
CAS: 82-09-7
PubChem: 12720
ChEBI: 9643
LIPIDMAPS: LMPK12060027
KNApSAcK: C00002580 C00029676
3DMET: B03936
NIKKAJI: J10.501E
